Prostaglandin G/H synthase 1 (PTGS1, UniProt P23219)

Organism: Homo sapiens
Cofactors: Heme
EC: 1.14.99.1
Copies in the complex: 2

Reactions catalysed
Arachidonic acid + 2 Oxygen => Prostaglandin G2
Prostaglandin G2 => Prostaglandin H2 + Water
Arachidonic acid => Prostaglandin G2
Etoposide => Etoposide ortho-quinone
Arachidonic acid => Prostaglandin H2

Regulation
Piroxicam inhibits (-) Prostaglandin G/H synthase 1
Aspirin inhibits (-) Prostaglandin G/H synthase 1
Ketoprofen inhibits (-) Prostaglandin G/H synthase 1
Sulindac inhibits (-) Prostaglandin G/H synthase 1
Celecoxib inhibits (-) Prostaglandin G/H synthase 1
Ketorolac inhibits (-) Prostaglandin G/H synthase 1
Ibuprofen inhibits (-) Prostaglandin G/H synthase 1

Function
May play an important role in regulating or promoting cell proliferation in some normal and neoplastically transformed cells.